Pms2 (MGI:MGI:104288)
GO-CAM causal activity model. Organism: Mus musculus.

Annotated activities:
- Pms2 acts causally upstream of or within meiotic cell cycle [author statement supported by traceable reference: PMID 10809667]
- Pms2 acts causally upstream of or within somatic hypermutation of immunoglobulin genes [mutant phenotype: PMID 10429667]
- Pms2 acts causally upstream of or within somatic recombination of immunoglobulin gene segments (occurs in spleen; occurs in B cell) [mutant phenotype: PMID 11828012]
- Pms2 acts causally upstream of or within mismatch repair [genetic interaction: PMID 16204034]
- Pms2 acts causally upstream of or within DNA damage response [mutant phenotype: PMID 16204034]
- Pms2 acts causally upstream of or within DNA repair (occurs in T cell) [mutant phenotype: PMID 15480418]
Other statements:
- Pms2 (part of MutLalpha complex) [direct assay: PMID 16713580]